muscarinic toxin 7
Homo sapiens, Comparative Toxicogenomics Database, MeSH C419876

Muscarinic toxin 7 binds to protein:
- CHRM1 (PMID 16439611)

Interactions in context:
- Atropine affects the reaction [muscarinic toxin 7 binds to CHRM1 protein] (PMID 16439611)
- brucine affects the reaction [muscarinic toxin 7 binds to CHRM1 protein] (PMID 16439611)
- Gallamine Triethiodide affects the reaction [muscarinic toxin 7 binds to CHRM1 protein] (PMID 16439611)
- KT 5720 affects the reaction [muscarinic toxin 7 binds to CHRM1 protein] (PMID 16439611)
- N-Methylscopolamine affects the reaction [muscarinic toxin 7 binds to CHRM1 protein] (PMID 16439611)
- Staurosporine affects the reaction [muscarinic toxin 7 binds to CHRM1 protein] (PMID 16439611)
- Tacrine affects the reaction [muscarinic toxin 7 binds to CHRM1 protein] (PMID 16439611)
